Text mining of the figure suggests these Homo sapiens genes: DHFR, MTRR, HLA-DRB1, BHMT, MTHFR, MTHFD1, BAD, CBS

Caption: Overview of one-carbon metabolism. OCM-related metabolites are indicated by rectangular boxes, with the folate cycle in green, choline metabolic pathway in blue, methionine cycle in red, and transsulfuration pathway in yellow. Other vitamins are shown in orange and amino acids and others are shown in purple. The filled rectangular boxes indicate OCM-related metabolites measured in this study. Each arrow represents a biochemical reaction, and the dotted rectangle on the arrow is labeled with the first letter of the enzyme catalyzing the reaction. Abbreviations: 5-MTHF, 5-methyltetrahydrofolate; B12, cobalamin/methylcobalamin; B2, riboflavin; B6, pyridoxal phosphate (pyridoxine/pyridoxal/pyridoxamine); BAD, betaine aldehyde dehydrogenase; BHMT, betaine–homocysteine methyltransferase; CBS, cystationine-β synthase; CHD, choline dehydrogenase; CSE, cystathionine γ-lyase; DMG, dimethylglycine; FA, folic acid; MAT, methionine adenosyltransferase; MS, methionine synthase; MTHFD1, methylenetetrahydrofolate dehydrogenase; MTHFR, methylenetetrahydrofolate reductase; MTRR, methionine synthase reductase; SAH, S-adenosylhomocysteine; SAHH, SAH hydrolase; SAM, S-adenosylmethionine; SHMT, serine hydroxymethyltransferase; THF, tetrahydrofolate; TS, thymidylate synthase
Paper: Serum 5-Methyltetrahydrofolate Status Is Associated with One-Carbon Metabolism-Related Metabolite Concentrations and Enzyme Activity Indicators in Young Women. Yoshinori Kubo, et al. Int J Mol Sci. 2023 Jul;24(13). PMC10341762, F1
Pathway figure: One-carbon metabolism
